Curated chemical-gene interactions, Comparative Toxicogenomics Database
Organism: Caenorhabditis elegans

The compound results in decreased expression of mRNA:
- lin-29 (PMID 20206682)

Interactions in context:
- DPYD protein results in decreased susceptibility to the compound (PMID 18612238)
- TYMS protein results in decreased susceptibility to the compound (PMID 18612238)
- UNG-1 protein affects the susceptibility to the compound (PMID 20206682)

Compound: Fluorouracil (MeSH D005472)
